KDR (Homo sapiens): relations recorded in INOH
These relations were computed from reaction records, so a cited paper may support only one of the underlying steps. Where INOH names a whole class, such as kinases, every member is listed, tested or not.

KDR controls phosphorylation of AKT1 [PMID 15996891, 16303314]; AKT2 [PMID 15996891, 16303314]; AKT3 [PMID 15996891, 16303314].